An enzyme class
Reactions measured:
- NAD+ + (S)-2-(Hydroxymethyl)glutarate <-> NADH + H+ + (S)-2-Formylglutarate
- NAD+ + L-Serine <-> NADH + H+ + L-2-Amino-3-oxopropionate
- NAD+ + L-Glycerate <-> NADH + H+ + 3-Hydroxypyruvate
- NAD+ + (S)-3-Hydroxyisobutyrate <-> NADH + H+ + (S)-Methylmalonate semialdehyde
- NAD+ + 2-(Hydroxymethyl)glutarate <-> NADH + 2-Formylglutarate

EC 1.1.1.291, 2-hydroxymethylglutarate dehydrogenase (SABIO-RK enzyme)
Other names: (S)-2-hydroxymethylglutarate:NAD+ oxidoreductase; HgD
Class: Oxidoreductases > Acting on the CH-OH group of donors > With NAD(+) or NADP(+) as acceptor